Possible Homo sapiens genes, matched automatically to the figure's text: FAS

Caption: The role of FABP5 and FABP7 in oligodendrocyte lipid metabolism and myelination. This diagram illustrates the complementary functions of FABP5 and FABP7 within a differentiating oligodendrocyte during myelination. External lipids are taken up from the extracellular space. (1) FABP5 Pathway (Energy Production): FABP5 chaperones fatty acids (FAs) to mitochondrion, where they undergo β-oxidation. This process generates acetyl-CoA, which enters the TCA cycle to produce ATP (energy currency) and NADPH (reducing power), both essential for the high energy demands of myelin synthesis. (2) FABP7 Pathway (Biosynthesis and Coordination): FABP7 transports lipid precursors to the endoplasmic reticulum (ER) and Golgi apparatus for the synthesis of core myelin lipids, such as phospholipids and sphingolipids. These lipids are then incorporated into the growing myelin sheath. Additionally, FABP7 interacts with PGC-1α to promote mitochondrial biogenesis, ensuring energy supply matches biosynthetic demand. (3) Final Output: This coordinated action is vital for maintaining oligodendrocyte survival and proper myelin sheath formation around the axon
Paper: Targeting the FABP Axis: Interplay Between Lipid Metabolism, Neuroinflammation, and Neurodegeneration. Chuantao Wu, et al. Cells. 2025 Oct;14(19). PMC12524132, F2
Pathway figure: FABP5 and FABP7 in oligodendrocyte lipid metabolism and myelination
